Caption: Biosynthetic pathway for H4B, and oxidation of products with I2/KI for fluorescence HPLC analysis.
Paper: Cyclic Guanosine-3′,5′-Monophosphate and Biopteridine Biosynthesis in Nocardia sp. Jong-Keun Son, et al. J Bacteriol. 2000 Jul;182(13):3644-3648. PMC94533, F1
Pathway figure: Biosynthetic pathway for H4B, and oxidation of products with I2/KI for fluorescence HPLC analysis
